Working model to explain ROP signaling pathway mediation of actin cytoskeleton regulation by calcium in pollen tubes
Actin Cytoskeleton as Actor in Upstream and Downstream of Calcium Signaling in Plant Cells. Dong Qian, et al. Int J Mol Sci. 2019 Mar;20(6):1403. PMC6471457, Figure 2

Working model to explain ROP signaling pathway mediation of actin cytoskeleton regulation by calcium in pollen tubes. ROP, ROP GTPases; RIC, ROP-interactive and CRIB motif-containing protein; ROS, Reactive oxygen species.

Text mining of the figure suggests these Homo sapiens genes: ACTC1, ACTG1, ACTA2, ACTB, SNAP25, ACTA1, RIC1, RIC3, ACTG2
